Curated chemical-gene interactions, Comparative Toxicogenomics Database
Organism: Homo sapiens

The compound results in decreased activity of protein:
- MPO (PMID 7772042)

Interactions in context:
- the compound inhibits the reaction [MPO protein results in increased oxidation of 3,3',5,5'-tetramethylbenzidine] (PMID 7772042)

Compound: 4-methoxybenzohydrazide (MeSH C000600849)
